SNARE complex (Stx1a, Snap25, Cplx2, Vamp2)
Rattus norvegicus, CORUM

SNARE (N-ethylmaleimide-sensitive factor attachment protein receptor) complexes are responsible for membrane fusion in the secretory pathway.

Functions: vesicle fusion; synaptic vesicle transport; synaptic vesicle exocytosis
Purification: far western blotting
Reference: PMID 11751907

Subunits (4):
- Snap25 (synaptosome associated protein 25): Synaptosomal-associated protein 25
- Stx1a (syntaxin 1A): Syntaxin-1A
- Cplx2 (complexin 2): Complexin-2
- Vamp2 (vesicle-associated membrane protein 2): Vesicle-associated membrane protein 2
